EC 3.4.19.12: ubiquitinyl hydrolase 1 (BRENDA) (part 10 of 12)
Reaction: Thiol-dependent hydrolysis of ester, thioester, amide, peptide and isopeptide bonds formed by the C-terminal Gly of ubiquitin (a 76-residue protein attached to proteins as an intracellular targeting signal)

Protein in Bos taurus: UCH-L1, SwissProt: P23356, PIR: S17561, B40085 [Wilkinson 1998]; studied in [Duerksen-Hughes 1989, Moskovitz 1994, Lam 1997, Baska 2008, Susor 2010]; calf thymus; isozyme L3, adult brain [Larsen 1996]; calf thymus; 4 isoenzymes L1, L2, L3, and H2 [Mayer 1989]; calf thymus [Kanda 1986]; UCHL5 (Q9XSJ0) [Yao 2006]; three isozymes UCHL1, UCHL2, and UCHL3 [Day 2010]
Natural substrates and products in Bos taurus: ubiquitin-peptide + H2O -> ? [Wilkinson 1998]; polyubiquitin + H2O -> ubiquitin (substrate of UCHL3, no activity with UCHL1/PGP 9.5) [Day 2010]; ubiquitin-CEP52 + H2O -> ubiquitin + CEP52 (substrate of UCHL1/PGP 9.5, no activity with UCHL3) [Day 2010]; ubiquitin-CEP80 + H2O -> ubiquitin + CEP80 (substrate of UCHL3 and UCHL1/PGP 9.5) [Day 2010]
Substrates and products in Bos taurus: ubiquitinyl-peptide + H2O -> ubiquitin + peptide (catalyses the hydrolysis of an ester or amide bond involving the C-terminal Gly76 of ubiquitin) [Wilkinson 1998]; conjugate of histone H2A and ubiquitin + H2O -> ubiquitin + histone H2A (best substrate) [Moskovitz 1994]; conjugate of histone H2A and ubiquitin + H2O -> ubiquitin + histone H2A (i.e. A24, structural chromatin protein, activity of the enzyme is confined to conjugates between ubiquitin and other proteins, formed through epsilon-(alpha-glycyl)lysine bonds) [Moskovitz 1994, Kanda 1986]; enzyme contains ubiquitin-C-terminal hydrolase activity towards biosynthetic precursors of ubiquitin as well as isopeptidase activity towards ubiquitin histone conjugates as human ubiquitin carboxyl extension protein and ubiquitin C-terminal amide [Moskovitz 1994]; ubiquitin fused to 60% of its N-terminus + H2O -> ubiquitin + 60% of ubiquitin N-terminus (recombinant substrate, expressed in Escherichia coli) [Moskovitz 1994]; ubiquitin metallothionein + H2O -> ? (low activity) [Moskovitz 1994]; ubiquitin metallothionein + H2O -> ? (recombinant substrate, expressed in Escherichia coli) [Moskovitz 1994]; ubiquitin metallothionein + H2O -> ? (i.e. UbMT) [Moskovitz 1994]; ubiquitin-human carboxyl extension protein fusion protein + H2O -> ubiquitin + human carboxyl extension protein (i.e. HUbCEP-52) [Moskovitz 1994]; ubiquitin-human carboxyl extension protein fusion protein + H2O -> ubiquitin + human carboxyl extension protein (recombinant substrate, expressed in Escherichia coli) [Moskovitz 1994]; ubiquitin ethyl ester + H2O -> ubiquitin + ethanol [Larsen 1996, Mayer 1989]; di-ubiquitin + H2O -> ubiquitin (active with wild-type and mutant di-ubiquitin, the latter contains a distal mutant ubiquitin L8A/I44A) [Lam 1997]; polyubiquitin + H2O -> ubiquitin (hydrolysis is restricted to the distal end of the substrate, i.e. ubiquitin farthest from the site of protein attachment in poly-ubiquitin conjugates) [Lam 1997]; polyubiquitin + H2O -> ubiquitin (active with Lys48-, Lys6-, and Lys11-linked poly-ubiquitins) [Lam 1997]; polyubiquitin + H2O -> ubiquitin (no activity with poly-ubiquitins that contain a distal mutant ubiquitin L8A/I44A) [Lam 1997]; wild-type di-ubiquitin + H2O -> ubiquitin [Lam 1997]; ubiquitin-7-amido-4-methylcoumarin + H2O -> ubiquitin + 7-amino-4-methylcoumarin [Baska 2008]; purified PGP 9.5 from bovine brain exhibits a specific activity in cleaving ubiquitin-ethylester which is 40% of that shown by bovine thymus UCHL3. UCHL1/PGP 9.5 and UCHL3 hydrolysis rates of various synthetic ubiquitin conjugates compare to rates of hydrolysis of the generic substrate ubiquitin-ethylester. Both enzymes cleave ubiquitin from N-epsilon linked lysine or N-alpha-linked lysine equally well. Neither can cleave the Ub-K48 Ub bond, but both can cleave lysine from the C-terminal of this conjugate. UCHL3 can readily cleave a wide variety of peptides from the C-terminus of ubiquitin if the peptides are less than 20 residues, UCHL1/PGP 9.5 is at least a hundred times less active in this [Day 2010]
Substrates and products in Bos taurus: ubiquitin C-terminal-4-methyl-7-amido-coumarin + H2O -> ubiquitin + 4-methyl-7-amino-coumarin (UCHL3 is 200fold more active than UCHL1/PGP 9.5) [Day 2010]; ubiquitin ethylester + H2O -> ubiquitin + an alcohol (synthetic substrate) [Day 2010]
Activators (+) in Bos taurus: 2-mercaptoethanol (active-site thiol is very sensitive to oxidation and requires reductants) [Wilkinson 1998]; DTT (active-site thiol is very sensitive to oxidation and requires reductants) [Wilkinson 1998]; DTT (inactivated in absence of DTT) [Duerksen-Hughes 1989]
Inhibitors (-) in Bos taurus: iodoacetamide [Moskovitz 1994, Mayer 1989]; Ubiquitin aldehyde [Moskovitz 1994, Baska 2008]; Mn2+ [Mayer 1989]; ubiquitin (product inhibition) [Mayer 1989]; Ubiquitin aldehyde (carboxy-terminal aldehyde of ubiquitin) [Mayer 1989]; ubiquitin [Lam 1997]; phenylmethylsulfonyl fluoride does not affect significantly the UCH-enzyme activity [Baska 2008]; 3-amino-2-(4-methylbenzoyl)-6-oxo-6,7-dihydrothieno[2,3-b]pyridine-5-carboxylaic acid (an uncompetitive inhibitor of UCHL1 that binds only to the Michaelis complex and not to free enzyme) [Susor 2010]; LDN-57444 (a reversible, competitive, active site-directed isatin oxime with consistent preference for UCHL1 over UCHL3 by 28fold) [Susor 2010]
Ki in Bos taurus: 0.0006 mM for ubiquitin (pH 8.0, 37°C, isozyme L3) [Mayer 1989]; 0.0012 mM for ubiquitin (pH 8.0, 37°C, isozyme L1) [Mayer 1989]; 0.008 mM for ubiquitin (pH 8.0, 37°C, isozyme H2) [Mayer 1989]; 0.017 mM for Mn2+ (pH 8.0, 37°C, isozyme L1) [Mayer 1989]; 0.026 mM for Mn2+ (pH 8.0, 37°C, isozyme L3) [Mayer 1989]; 0.03 mM for ubiquitin (pH 8.0, 37°C, isozyme L2) [Mayer 1989]; 0.043 mM for ubiquitin-aldehyde (pH 8.0, 37°C, isozyme L2) [Mayer 1989]; 0.047 mM for Mn2+ (pH 8.0, 37°C, isozyme L2) [Mayer 1989]; 0.069 mM for Mn2+ (pH 8.0, 37°C, isozyme H2) [Mayer 1989]; 0.073 mM for ubiquitin-aldehyde (pH 8.0, 37°C, isozyme H2) [Mayer 1989]; 0.08 mM for ubiquitin-aldehyde (pH 8.0, 37°C, isozyme L1) [Mayer 1989]; 0.091 mM for ubiquitin-aldehyde (pH 8.0, 37°C, isozyme L3) [Mayer 1989]; 0.005 mM for ubiquitin (pH 8.0, 37°C) [Lam 1997]
KM in Bos taurus: 0.0006 mM for ubiquitin ethyl ester [Larsen 1996]; 0.0006 mM for ubiquitin ethyl ester (pH 8.0, 37°C, isozyme L3) [Mayer 1989]; 0.0012 mM for ubiquitin ethyl ester (pH 8.0, 37°C, isozyme L1) [Mayer 1989]; 0.008 mM for ubiquitin ethyl ester (pH 8.0, 37°C, isozyme H2) [Mayer 1989]; 0.03 mM for ubiquitin ethyl ester (pH 8.0, 37°C, isozyme L2) [Mayer 1989]; Km with several mutant ubiquitin substrates [Lam 1997]; 0.0033 mM for wild-type di-ubiquitin (pH 8.0, 37°C) [Lam 1997]
kcat in Bos taurus: rate with several ubiquitin mutant substrates [Lam 1997]; 0.0728 s-1 for wild-type di-ubiquitin (pH 8.0, 37°C) [Lam 1997]
Specific activity in Bos taurus: 14.75 µmol/min/mg (purified enzyme, substrate A24) [Moskovitz 1994]; 25 µmol/min/mg (purified isozyme L3, adult brain, substrate ubiquitin ethyl ester) [Larsen 1996]; 25 µmol/min/mg (purified wild-type isozyme L1, substrate ubiquitin ethyl ester) [Larsen 1996]; 0.033 µmol/min/mg (partially purified isozyme L1, substrate ubiquitin ethyl ester) [Mayer 1989]; 0.16 µmol/min/mg (partially purified isozyme H2, substrate ubiquitin ethyl ester) [Mayer 1989]; 0.21 µmol/min/mg (partially purified isozyme L2, substrate ubiquitin ethyl ester) [Mayer 1989]; 2.5 µmol/min/mg (partially purified isozyme L3, substrate ubiquitin ethyl ester) [Mayer 1989]; 0.0185 µmol/min/mg (partially purified enzyme) [Kanda 1986]
Function in Bos taurus: activity of UCHL1 stimulates ligase activity of this enzyme in bovine oocytes, resulting in increased protein stabilization or modification through K63-linked polyubiquitination [Susor 2010]; physiological function (UCHL1 promotes disassembly of polyubiquitin chains during meiotic maturation. Conversely, UCHL1 regulates formation of polyubiquitin chains in bovine oocytes) [Susor 2010]; physiological function (UCHL1/PGP 9.5 is important in the ubiquitin system, detailed overview) [Day 2010]
Localisation in Bos taurus: proteasome [Yao 2006]; cytoplasm (in oocytes) [Susor 2010]; cytoplasm (major enzyme portion of UCHL1/PGP 9.5) [Day 2010]; membrane (minor enzyme portion of UCHL1/PGP 9.5, tightly bound, UCHL3) [Day 2010]
Source tissue in Bos taurus: thymus [Duerksen-Hughes 1989, Day 2010]; erythrocyte [Moskovitz 1994]; brain (isozyme L1, adult) [Larsen 1996]; thymus (calf) [Larsen 1996, Mayer 1989, Kanda 1986]; thymus (isozyme L3) [Larsen 1996]; PA700 regulatory complex of 26S proteasome [Lam 1997]; epididymal fluid [Baska 2008]; liver [Yao 2006]; oocyte (subcortical localization of native UCHL1 in bovine oocytes during maturation. Expression of UCHL1 monomer does not change during meiotic maturation of bovine oocytes. Developmental competence is unaffected in parthenogenetic embryos that originated from UCH-L1 inhibitor treated oocytes) [Susor 2010]; brain (PGP 9.5 represents a ubiquitin carboxy-terminal hydrolase highly, localized in nervous tissue) [Day 2010]; tissue distribution and immunohistochemic analysis, overview [Day 2010]; retina (UCHL1/PGP 9.5, photoreceptor cells, bipolar cells, and amacrine cells are devoid of staining while the dendrites and axons of both the horizontal cells and the ganglion cells stain strongly) [Day 2010]
Subunits in Bos taurus: monomer (1 * 25000, UCH-L1, SDS-PAGE) [Duerksen-Hughes 1989]; x * 27000, SDS-PAGE [Susor 2010]; presumptive oligomeric forms of UCHL1 increase in the presence of UCHL1 inhibitors [Susor 2010]
Molecular weight in Bos taurus: 25000 Da (UCH-L1, gel filtration, SDS-PAGE) [Duerksen-Hughes 1989]; 30000 Da (gel filtration) [Moskovitz 1994, Mayer 1989]; 24000 Da (Western blot analysis) [Baska 2008]; 27000 Da (x * 27000, SDS-PAGE) [Susor 2010]
pH optimum in Bos taurus: 7.5 [Wilkinson 1998]; 7.2 (assay at) [Moskovitz 1994]; 8 (assay at) [Mayer 1989, Kanda 1986, Lam 1997]
Temperature optimum in Bos taurus: 37 °C (assay at) [Moskovitz 1994, Mayer 1989, Kanda 1986, Lam 1997]
Thermal stability in Bos taurus: 37 °C (60 min, 70% loss of activity towards A24, no loss of activity towards ubiquitin C-terminal amide and human ubiquitin carboxyl extension protein) [Moskovitz 1994]
Stability in Bos taurus: repeated freezing and thawing inactivates [Duerksen-Hughes 1989]
Oxidation stability in Bos taurus: active-site thiol is very sensitive to oxidation and requires reductants [Wilkinson 1998]
Cloning in Bos taurus: expression of EGFP-tagged UCHL1 in oocytes [Susor 2010]
Purification in Bos taurus: UCH-L1, UCH-L2, UCH-L3 [Duerksen-Hughes 1989]; 4 isozymes [Mayer 1989]; partial [Mayer 1989, Kanda 1986]; 175fold [Kanda 1986]; native isozymes UCHL1-L3 from thymus by anion exchange chromatography and gel filtration, isozyme UCHL1 to homogeneity after this step. PGP 9.5 purified from bovine brain, isozyme UCHL3 is further specifically purified by ubiquitin affinity chromatography [Day 2010]
Names used in Bos taurus: peptidase classification: clan CA, family C12, Merops ID: C12.001 [Wilkinson 1998]; UCH [Larsen 1996, Baska 2008]; PGP 9.5/UCHL1 [Baska 2008]; ubiquitin C-terminal hydrolase [Baska 2008]; deubiquitinating enzyme [Yao 2006]; DUB [Yao 2006]; ubiquitin carboxy-terminal hydrolase [Yao 2006]; UCH37 [Yao 2006]; ubiquitin C-terminal hydrolase-L1 [Susor 2010]; UCHL1 [Susor 2010, Day 2010]; PGP 9.5 [Day 2010]; ubiquitin carboxyl-terminal hydrolase [Day 2010]; UCHL1/PGP 9.5 [Day 2010]; UCHL2 [Day 2010]; Uchl3 [Day 2010]

Protein in synthetic construct: studied in [Luchansky 2006]
Substrates and products in synthetic construct: ubiquitin-7-amido-4-methylcoumarin + H2O -> ubiquitin + 7-amino-4-methylcoumarin [Luchansky 2006]; ubiquitin-7-amido-4-methylcoumarin + H2O -> ? [Luchansky 2006]; ubiquitin-AW + H2O -> ? [Luchansky 2006]; ubiquitin-AW + H2O -> ? (poor substrate for UCH-L1) [Luchansky 2006]; ubiquitin-W + H2O -> ? [Luchansky 2006]; ubiquitin-W + H2O -> ? (competent substrate for both UCH-L1 and UCH-L3) [Luchansky 2006]; ubiquitin-W-G75A + H2O -> ? [Luchansky 2006]; ubiquitin-W-G76A + H2O -> ? [Luchansky 2006]; ubiquitin-W-H68A + H2O -> ? [Luchansky 2006]; ubiquitin-W-I44A + H2O -> ? [Luchansky 2006]; ubiquitin-W-K11A + H2O -> ? [Luchansky 2006]; ubiquitin-W-K48A + H2O -> ? [Luchansky 2006]; ubiquitin-W-K63A + H2O -> ? [Luchansky 2006]; ubiquitin-W-K6A + H2O -> ? [Luchansky 2006]; ubiquitin-W-L71A + H2O -> ? [Luchansky 2006]; ubiquitin-W-L73A + H2O -> ? [Luchansky 2006]; ubiquitin-W-L8A + H2O -> ? [Luchansky 2006]; ubiquitin-W-R42A + H2O -> ? [Luchansky 2006]; ubiquitin-W-R72A + H2O -> ? [Luchansky 2006]; ubiquitin-W-R74A + H2O -> ? [Luchansky 2006]; ubiquitin-W-V70A + H2O -> ? [Luchansky 2006]; ubiquitin-WA + H2O -> ? [Luchansky 2006]; ubiquitin-WA + H2O -> ? (poor substrate for UCH-L1) [Luchansky 2006]
KM in synthetic construct: 0.00004 mM for ubiquitin-7-amido-4-methylcoumarin (with UCH-L1) [Luchansky 2006]; 0.00008 mM for ubiquitin-AW (with UCH-L1) [Luchansky 2006]; 0.0001 mM for ubiquitin-W-R42A (with UCH-L1) [Luchansky 2006]; 0.0001 mM for ubiquitin-W-G75A (with UCH-L1) [Luchansky 2006]; 0.0001 mM for ubiquitin-W-R42A (with UCH-L3) [Luchansky 2006]; 0.00013 mM for ubiquitin-W (with UCH-L1) [Luchansky 2006]; 0.0002 mM for ubiquitin-W-R74A (with UCH-L1) [Luchansky 2006]; 0.0003 mM for ubiquitin-W-K48A (with UCH-L1) [Luchansky 2006]; 0.00031 mM for ubiquitin-W-I44A (with UCH-L1) [Luchansky 2006]; 0.0004 mM for ubiquitin-W-K63A (with UCH-L1) [Luchansky 2006]; 0.0004 mM for ubiquitin-W-I44A (with UCH-L3) [Luchansky 2006]; 0.0004 mM for ubiquitin-W-G75A (with UCH-L3) [Luchansky 2006]; 0.00045 mM for ubiquitin-WA (with UCH-L1) [Luchansky 2006]; 0.0005 mM for ubiquitin-W-H68A (with UCH-L1) [Luchansky 2006]; 0.0005 mM for ubiquitin-W-H68A (with UCH-L3) [Luchansky 2006]; 0.0006 mM for ubiquitin-W-V70A (with UCH-L1) [Luchansky 2006]; 0.0006 mM for ubiquitin-W-R72A (with UCH-L1) [Luchansky 2006]; 0.0007 mM for ubiquitin-W-K48A (with UCH-L3) [Luchansky 2006]; 0.0008 mM for ubiquitin-W-K63A (with UCH-L3) [Luchansky 2006]; 0.0009 mM for ubiquitin-W-K6A (with UCH-L1) [Luchansky 2006]; 0.0011 mM for ubiquitin-W-K11A (with UCH-L1) [Luchansky 2006]; 0.0011 mM for ubiquitin-W-G76A (with UCH-L3) [Luchansky 2006]; 0.0011 mM for ubiquitin-W-V70A (with UCH-L3) [Luchansky 2006]; 0.0014 mM for ubiquitin-W-K6A (with UCH-L3) [Luchansky 2006]; 0.0019 mM for ubiquitin-W-R72A (with UCH-L3) [Luchansky 2006]; 0.002 mM for ubiquitin-W-G76A (with UCH-L1) [Luchansky 2006]; 0.0023 mM for ubiquitin-W-K11A (with UCH-L3) [Luchansky 2006]; 0.0045 mM for ubiquitin-W-R74A (with UCH-L3) [Luchansky 2006]; 0.0058 mM for ubiquitin-W-L73A (with UCH-L1) [Luchansky 2006]; 0.008 mM for ubiquitin-W-L71A (with UCH-L1) [Luchansky 2006]; 0.0104 mM for ubiquitin-W-L73A (with UCH-L3) [Luchansky 2006]; 0.0198 mM for ubiquitin-W-L71A (with UCH-L3) [Luchansky 2006]; 0.0282 mM for ubiquitin-W-L8A (with UCH-L3) [Luchansky 2006]; 0.03 mM for ubiquitin-W-L8A (with UCH-L1) [Luchansky 2006]
kcat in synthetic construct: 0.0001 s-1 for ubiquitin-AW (with UCH-L1) [Luchansky 2006]; 0.0005 s-1 for ubiquitin-WA (with UCH-L1) [Luchansky 2006]; 0.0011 s-1 for ubiquitin-W-G76A (with UCH-L1) [Luchansky 2006]; 0.01 s-1 for ubiquitin-W-L73A (with UCH-L1) [Luchansky 2006]; 0.01 s-1 for ubiquitin-W-R74A (with UCH-L1) [Luchansky 2006]; 0.01 s-1 for ubiquitin-W-G75A (with UCH-L1) [Luchansky 2006]; 0.02 s-1 for ubiquitin-W-R42A (with UCH-L1) [Luchansky 2006]; 0.02 s-1 for ubiquitin-7-amido-4-methylcoumarin (with UCH-L1) [Luchansky 2006]; 0.03 s-1 for ubiquitin-W-K6A (with UCH-L1) [Luchansky 2006]; 0.03 s-1 for ubiquitin-W-K11A (with UCH-L1) [Luchansky 2006]; 0.03 s-1 for ubiquitin-W-K63A (with UCH-L1) [Luchansky 2006]; 0.03 s-1 for ubiquitin-W-L71A (with UCH-L1) [Luchansky 2006]; 0.03 s-1 for ubiquitin-W-R72A (with UCH-L1) [Luchansky 2006]; 0.03 s-1 for ubiquitin-W (with UCH-L1) [Luchansky 2006]; 0.04 s-1 for ubiquitin-W-K48A (with UCH-L1) [Luchansky 2006]; 0.05 s-1 for ubiquitin-W-V70A (with UCH-L1) [Luchansky 2006]; 0.06 s-1 for ubiquitin-W-H68A (with UCH-L1) [Luchansky 2006]; 0.09 s-1 for ubiquitin-W-I44A (with UCH-L1) [Luchansky 2006]; 0.2 s-1 for ubiquitin-W-R42A (with UCH-L3) [Luchansky 2006]; 0.3 s-1 for ubiquitin-W-R74A (with UCH-L3) [Luchansky 2006]; 1.6 s-1 for ubiquitin-W-I44A (with UCH-L3) [Luchansky 2006]; 1.7 s-1 for ubiquitin-W-G76A (with UCH-L3) [Luchansky 2006]; 2.4 s-1 for ubiquitin-W-K48A (with UCH-L3) [Luchansky 2006]; 2.4 s-1 for ubiquitin-W-K63A (with UCH-L3) [Luchansky 2006]; 2.9 s-1 for ubiquitin-W-G75A (with UCH-L3) [Luchansky 2006]; 3.4 s-1 for ubiquitin-W-K11A (with UCH-L3) [Luchansky 2006]; 4 s-1 for ubiquitin-W-K6A (with UCH-L3) [Luchansky 2006]; 4.4 s-1 for ubiquitin-W-R72A (with UCH-L3) [Luchansky 2006]; 4.6 s-1 for ubiquitin-W-H68A (with UCH-L3) [Luchansky 2006]; 5.7 s-1 for ubiquitin-W-L73A (with UCH-L3) [Luchansky 2006]; 6.6 s-1 for ubiquitin-W-L8A (with UCH-L3) [Luchansky 2006]; 6.7 s-1 for ubiquitin-W-V70A (with UCH-L3) [Luchansky 2006]; 9.2 s-1 for ubiquitin-W-L71A (with UCH-L3) [Luchansky 2006]
Names used in synthetic construct: ubiquitin carboxy-terminal hydrolase L1 [Luchansky 2006]; UCH-L1 [Luchansky 2006]; UCH-L3 [Luchansky 2006]

Protein in Rattus norvegicus: UCH-L1, SwissProt: Q00981 [Wilkinson 1998]; isozyme L1 [Larsen 1996]; studied in [Manago 2005, Liu 2010, Cartier 2009, Liu 2009a, Day 2010]; Uchl1 (Q00981) (Sprague-Dawley rats) [Chang 2004]; Usp19 (Q6J1Y9) [Lu 2009]; Uchl1 (Q00981) (adult Sprague-Dawley rats) [Ichikawa 2010]; male sprague-dawley rats [Koh 2010]; Uchl1 (Q00981) [Lee 2018]
Natural substrates and products in Rattus norvegicus: ubiquitin-peptide + H2O -> ? [Wilkinson 1998]; overexpression of UCH L1 potentiates ATP-induced currents due to the activation of P2X receptors that are widely distributed in the brain and involved in various biological activities including neurosecretion. UCH-L1 may play an important role in synaptic activity [Manago 2005]; de novo synthesis of isozyme UCH-L1 in rostral ventrolateral medulla is crucial to survival during mevinphos intoxication, the enzyme is involved in synthesis of ubiquitin which is required for protein targeting in degradation in the ubiquitin-proteasome pathway in neurons, UCH-L1 plays a neuroprotective role [Chang 2004]; UCHL1 can act as a ubiquitin hydrolase, and generate free ubiquitin species from precursor ubiquitin polypeptides. Synaptic activation of UCH-L1 is correlated with an increase in the levels of free monomeric ubiquitin [Cartier 2009]
Substrates and products in Rattus norvegicus: ubiquitinyl-peptide + H2O -> ubiquitin + peptide (catalyses the hydrolysis of an ester or amide bond involving the C-terminal Gly76 of ubiquitin) [Wilkinson 1998]; KPC1 -> ? [Lu 2009]
Activators (+) in Rattus norvegicus: 2-mercaptoethanol (active-site thiol is very sensitive to oxidation and requires reductants) [Wilkinson 1998]; DTT (active-site thiol is very sensitive to oxidation and requires reductants) [Wilkinson 1998]; UCH-L1 is significantly elevated in cerebrospinal fluid following controlled cortical impact and middle cerebral artery occlusion, as a model of ischemic stroke, in rats, overview [Liu 2010]; UCH-L1 activity is regulated by synaptic activity. Stimulation of synaptic activity by NMDA/glycine significantly up-regulates UCH-L1 activity in cultured neurons. NMDA-induced up-regulation of UCH-L1 activity is efficiently blocked by pre-treatment of neurons with the NMDA receptor antagonist D-2-amino-5-phosphonopentanoic acid [Cartier 2009]
Inhibitors (-) in Rattus norvegicus: LDN-57444 (i.e. 3-(O-acetyloxime), 5-chloro-1-[(2,5-dichlorophenyl)methyl]-1H-indole-2,3-dione) [Cartier 2009]
Function in Rattus norvegicus: malfunction (UCH-L1 is up-regulated in injured arteries, via posttranscriptional regulation, and local gene delivery of UCH-L1 inhibited vascular lesion formation with suppression of inflammatory responses in vasculature. ERK activation also contributes to the growth inhibitory effect of UCH-L1 in TNFalpha-inflamed vascular smooth muscle cells) [Ichikawa 2010]; physiological function (UCH-L1 appears to be a multi-functional protein and exerts cell type and/or tissue specific actions) [Ichikawa 2010]; malfunction (altered UCH-L1 activity leads to deleterious effects on synapse structure and function. Inhibition of UCH-L1 activity affects synaptic protein clusters) [Cartier 2009]; physiological function (UCH-L1 is one of the major de-ubiquitinating enzymes in the brain which controls ubiquitin homeostasis. UCH-L1 function is required for synaptic plasticity and is itself regulated by synaptic activity. UCH-L1 activity is required for NMDA-induced up-regulation of free monomeric ubiquitin. UCH-L1 can also bind to ubiquitin and act as a ubiquitin stabilizer to prevent its degradation by lysosomes. UCH-L1 regulates spine morphology and density) [Cartier 2009]; physiological function (UCHL1/PGP 9.5 is important in the ubiquitin system, detailed overview) [Day 2010]
Expression in Rattus norvegicus: up-regulated (TNFalpha up-regulates UCH-L1via a translational regulation to inhibit ERK activity, thereby providing a negative feedback to control its growth promoting signaling in vascular smooth muscle cells) [Ichikawa 2010]; down-regulated (UCH-L1 expression is significantly decreased in middle cerebral artery occlusion, MCAO, rats) [Koh 2010]
Localisation in Rattus norvegicus: cytosol (USP19 stabilizes the ubiquitin ligase KPC1 and, like KPC1, it is localized in the cytosol) [Lu 2009]; dendrite [Cartier 2009]; UCHL1 expression is detected in both soma and dendrites of hippocampal neurons. UCH-L1 is distributed in a micropunctate fashion, localized to dendritic spines of neurons, and partially co-localized with PSD-95, overview [Cartier 2009]; soluble [Cartier 2009]; synapse [Cartier 2009]; cytoplasm (major enzyme portion of UCHL1/PGP 9.5) [Day 2010]; membrane (minor enzyme portion of UCHL1/PGP 9.5, tightly bound) [Day 2010]
Source tissue in Rattus norvegicus: brain [Larsen 1996, Liu 2009a, Day 2010]; PC-12 cell [Manago 2005]; medulla oblongata (rostral ventrolateral, expression analysis of isozyme UCH-L1 during mevinphos intoxication, overview) [Chang 2004]; neuron [Chang 2004, Koh 2010]; rostral ventrolateral medulla (de novo synthesis of UCH-L1, leading to an enhanced dissassembly of ubiquitin-protein conjugates in the rostral ventrolateral medulla, is essential to maintenance of the pro-life phase of mevinphos intoxication via prevention of cardiovascular depression, leading to neuroprotection) [Chang 2004]; L-6 myoblast cell [Lu 2009]; FR3T3 cell [Lu 2009]; aorta (vascular smooth muscle cells. UCH-L1 is up-regulated in injured arteries) [Ichikawa 2010]; vascular smooth muscle cell [Ichikawa 2010]; brain (specific expression of UCH-L1) [Liu 2010, Cartier 2009]; cerebrospinal fluid (UCH-L1 is significantly elevated in cerebrospinal fluid following controlled cortical impact and middle cerebral artery occlusion, as a model of ischemic stroke, in rats, overview) [Liu 2010]; hippocampus [Cartier 2009]; neuron (primary hippocampal neuronal culture) [Cartier 2009]; epithelial cell (parietal epithelial cells of Bowman's capsules and some tubular epithelia in the kidney) [Liu 2009a]; kidney (parietal epithelial cells of Bowman's capsules and some tubular epithelia in the kidney) [Liu 2009a]; UCH-L1 expression in podocytes is significantly higher in acute proliferative glomerulonephritis, lupus nephritis, membranous glomerulonephritis, and IgA nephropathy than that in focal segmental glomerulosclerosis, minimal change disease, minor abnormality and normal kidney tissues, overview [Liu 2009a]; podocyte (cell culture, expression of UCH-L1 and the regulation of this expression in podocytes, overview) [Liu 2009a]; testis [Liu 2009a]; epidermis (of mouse hind-paw) [Day 2010]; immunohistochemic analysis, overview [Day 2010]; tissue distribution and immunohistochemic analysis, overview [Day 2010]; neuroendocrine cell (high content of UCHL1) [Day 2010]; neuron (high content of UCHL1, distribution in neuron types and cellular compartments, overview) [Day 2010]; olfactory epithelium [Day 2010]; olfactory receptor neuron (the olfactory receptor neurones (replaceable) appear to be strongly immunoreactive as do the principal neurones (mitral and mitral/tufted cells), while in the olfactory bulb the replaceable periglomerular and granule cells appear to be non-reactive, distribution in cellular compartments, overview) [Day 2010]
Source tissue in Rattus norvegicus: retina (UCHL1/PGP 9.5, photoreceptor cells, bipolar cells, and amacrine cells are devoid of staining while the dendrites and axons of both the horizontal cells and the ganglion cells stain strongly) [Day 2010]
Variants in Rattus norvegicus: C545A (catalytically inactive USP19 mutant, destabilizes ubiquitin ligase KPC1) [Lu 2009]
pH optimum in Rattus norvegicus: 7.5 [Wilkinson 1998]
Stability in Rattus norvegicus: peroxiredoxin II specifically binds to the near-native intermediates (early-unfolding intermediates) of ubiquitin C-terminal hydrolase-L1 to maintain its native state and activity against various stresses rather than preventing deleterious protein aggregation through quaternary structural changes [Lee 2018]
Oxidation stability in Rattus norvegicus: active-site thiol is very sensitive to oxidation and requires reductants [Wilkinson 1998]
Cloning in Rattus norvegicus: Flag-USP19 transfected into FR3T3 cells. 293VSV cells transfected with pLXSN plasmid encoding N-terminally Flag3-tagged USP19 [Lu 2009]
Application in Rattus norvegicus: diagnostics (UCH-L1 is a biomarker for ischemic and traumatic brain injury in rats) [Liu 2010]
Names used in Rattus norvegicus: peptidase classification: clan CA, family C12, Merops ID: C12.001 [Wilkinson 1998]; UCH [Larsen 1996, Chang 2004]; ubiquitin carboxyl-terminal hydrolase [Chang 2004]; UCH-L1 [Chang 2004, Ichikawa 2010, Liu 2010, Cartier 2009, Liu 2009a, Koh 2010, Lee 2018]; USP19 [Lu 2009]; ubiquitin carboxyl terminal hydrolase L1 [Ichikawa 2010]; neuronal-specific protein gene product 9.5 [Liu 2010]; ubiquitin C-terminal hydrolase-L1 [Liu 2010, Liu 2009a, Lee 2018]; UCH-L1 belongs to a family of de-ubiquitinating enzymes, comprising of UCH-L1-5 [Cartier 2009]; ubiquitin C-terminal hydrolase L1 [Cartier 2009]; UCH-L1 is a leading member of the UCH family [Liu 2009a]; ubiquitin carboxyterminal hydrolase L1 [Koh 2010]; PGP 9.5 [Day 2010]; UCHL1 [Day 2010]; UCHL1/PGP 9.5 [Day 2010]

References:
[Wilkinson 1998] Wilkinson, K.D. Ubiquitin C-terminal hydroase (1998), Handbook of proteolytic enzymes (Barrett, A. J. , Rawlings, N. D. , Woessner, J. F. , eds. ) Academic Press, , 660-663.
[Duerksen-Hughes 1989] Duerksen-Hughes, P.J.; Williamson, M.M.; Wilkinson, K.D. Affinity chromatography using protein immobilized via arginine residues: purification of ubiquitin carboxyl-terminal hydrolases (1989), Biochemistry, 28, 8530-8536.
[Moskovitz 1994] Moskovitz, J. Characterization of the 30-kDa enzyme from red blood cells that cleaves ubiquitin-protein conjugates (1994), Biochem. Biophys. Res. Commun., 205, 354-360.
[Larsen 1996] Larsen, C.N.; Price, J.S.; Wilkinson, K.D. Substrate binding and catalysis by ubiquitin C-terminal hydrolases: identification of two active site residues (1996), Biochemistry, 35, 6735-6744.
[Mayer 1989] Mayer, A.N.; Wilkinson, K.D. Detection, resolution, and nomenclature of multiple ubiquitin carboxyl-terminal esterases from bovine calf thymus (1989), Biochemistry, 28, 166-172.
[Kanda 1986] Kanda, F.; Sykes, D.E.; Yasuda, H.; Sandberg, A.A.; Matsui, S. Substrate recognition of isopeptidase: specific cleavage of the epsilon-(alpha-glycyl)lysine linkage in ubiquitin-protein conjugates (1986), Biochim. Biophys. Acta, 870, 64-75.
[Lam 1997] Lam, Y.A.; DeMartino, G.N.; Pickart, C.M.; Cohen, R.E. Specificity of the ubiquitin isopeptidase in the PA700 regulatory complex of 26 S proteasomes (1997), J. Biol. Chem., 272, 28438-28446.
[Manago 2005] Manago, Y.; Kanahori, Y.; Shimada, A.; Sato, A.; Amano, T.; Sato-Sano, Y.; Setsuie, R.; Sakurai, M.; Aoki, S.; Wang, Y.L.; Osaka, H.; Wada, K.; Noda, M. Potentiation of ATP-induced currents due to the activation of P2X receptors by ubiquitin carboxy-terminal hydrolase L1 (2005), J. Neurochem., 92, 1061-1072.
[Chang 2004] Chang, C.; Chang, A.Y.W.; Chan, S.H.H. De novo synthesis of ubiquitin carboxyl-terminal hydrolase isozyme L1 in rostral ventrolateral medulla is crucial to survival during mevinphos intoxication (2004), Shock, 22, 575-581.
[Luchansky 2006] Luchansky, S.J.; Lansbury, P.T.; Stein, R.L. Substrate recognition and catalysis by UCH-L1 (2006), Biochemistry, 45, 14717-14725.
[Baska 2008] Baska, K.M.; Manandhar, G.; Feng, D.; Agca, Y.; Tengowski, M.W.; Sutovsky, M.; Yi, Y.J.; Sutovsky, P. Mechanism of extracellular ubiquitination in the mammalian epididymis (2008), J. Cell. Physiol., 215, 684-696.
[Yao 2006] Yao, T.; Song, L.; Xu, W.; DeMartino, G.N.; Florens, L.; Swanson, S.K.; Washburn, M.P.; Conaway, R.C.; Conaway, J.W.; Cohen, R.E. Proteasome recruitment and activation of the Uch37 deubiquitinating enzyme by Adrm1 (2006), Nat. Cell Biol., 8, 994-1002.
[Lu 2009] Lu, Y.; Adegoke, O.A.; Nepveu, A.; Nakayama, K.I.; Bedard, N.; Cheng, D.; Peng, J.; Wing, S.S. USP19 deubiquitinating enzyme supports cell proliferation by stabilizing KPC1, a ubiquitin ligase for p27Kip1 (2009), Mol. Cell. Biol., 29, 547-558.
[Ichikawa 2010] Ichikawa, T.; Li, J.; Dong, X.; Potts, J.D.; Tang, D.Q.; Li, D.S.; Cui, T. Ubiquitin carboxyl terminal hydrolase L1 negatively regulates TNFalpha-mediated vascular smooth muscle cell proliferation via suppressing ERK activation (2010), Biochem. Biophys. Res. Commun., 391, 852-856.
[Susor 2010] Susor, A.; Liskova, L.; Toralova, T.; Pavlok, A.; Pivonkova, K.; Karabinova, P.; Lopatarova, M.; Sutovsky, P.; Kubelka, M. Role of ubiquitin C-terminal hydrolase-L1 in antipolyspermy defense of mammalian oocytes (2010), Biol. Reprod., 82, 1151-1161.
[Liu 2010] Liu, M.C.; Akinyi, L.; Scharf, D.; Mo, J.; Larner, S.F.; Muller, U.; Oli, M.W.; Zheng, W.; Kobeissy, F.; Papa, L.; Lu, X.C.; Dave, J.R.; Tortella, F.C.; Hayes, R.L.; Wang, K.K. Ubiquitin C-terminal hydrolase-L1 as a biomarker for ischemic and traumatic brain injury in rats (2010), Eur. J. Neurosci., 31, 722-732.
[Cartier 2009] Cartier, A.E.; Djakovic, S.N.; Salehi, A.; Wilson, S.M.; Masliah, E.; Patrick, G.N. Regulation of synaptic structure by ubiquitin C-terminal hydrolase L1 (2009), J. Neurosci., 29, 7857-7868.
[Liu 2009a] Liu, Y.; Wu, J.; Wu, H.; Wang, T.; Gan, H.; Zhang, X.; Liu, Y.; Li, R.; Zhao, Z.; Chen, Q.; Guo, M.; Zhang, Z. UCH-L1 expression of podocytes in diseased glomeruli and in vitro (2009), J. Pathol., 217, 642-653.
[Koh 2010] Koh, P.O. Proteomic analysis of focal cerebral ischemic injury in male rats (2010), J. Vet. Med. Sci., 72, 181-185.
[Day 2010] Day, I.N.; Thompson, R.J. UCHL1 (PGP 9.5): neuronal biomarker and ubiquitin system protein (2010), Prog. Neurobiol., 90, 327-362.
[Lee 2018] Lee, S.P.; Park, C.M.; Kim, K.S.; Kim, E.; Jeong, M.; Shin, J.Y.; Yun, C.H.; Kim, K.; Chock, P.B.; Chae, H.Z. Structural and biochemical analyses reveal ubiquitin C-terminal hydrolase-L1 as a specific client of the peroxiredoxin II chaperone (2018), Arch. Biochem. Biophys., 640, 61-74 .